Automatic matches of the figure's words to Drosophila melanogaster gene names (unchecked): aPKC, pbl, RhoGEF2, Rho1, Rac1, slpr

Caption: Model of interactions of RasACT-cooperating genes: genetic epistasis tests reveal a possible model of how the RasACT-cooperating genes may function in a pathway to lead to the upregulation of JNK in the ey-GAL4 system. Expression of RasACT alone via ey-GAL4 leads to hyperplasia. Pathways shown in black lead to increased hyperplasia, while those in red lead to differentiation defects and morphological changes, which we propose is due to higher levels of Rho1 and JNK signaling. Proteins shown in green are hypothesized to be required for the effects, on the basis of information in other systems (see text). Since JNK is required, but not sufficient, to cooperate with ey>RasACT, we hypothesize that other factors (X or Y) are altered by Rho1 or Rac1 signaling to enable cooperation with RasACT. Whether knockdown of Dlg or activation of aPKC requires Pbl or RhoGEF2 is not known (indicated by ?). See text for further details.
Paper: Identification of Novel Ras-Cooperating Oncogenes in Drosophila melanogaster: A RhoGEF/Rho-Family/JNK Pathway Is a Central Driver of Tumorigenesis. Anthony M. Brumby, et al. Genetics. 2011 May;188(1):105-125. PMC3120157, F8
Pathway figure: F igure  8.—
